MIR6751 (Homo sapiens): relations recorded in Comparative Toxicogenomics Database

MIR6751 is affected by sodium arsenite [PMID 34032870].